Ascorbic Acid (part 2 of 4)
Mus musculus, Comparative Toxicogenomics Database, MeSH D001205

- GULO protein affects the chemical synthesis of Ascorbic Acid (PMID 22306178)
- [Ascorbic Acid co-treated with beta-glycerophosphoric acid co-treated with Dexamethasone] results in increased expression of HAND2 mRNA (PMID 28189605)
- cadmium sulfate inhibits the reaction [[Ascorbic Acid co-treated with beta-glycerophosphoric acid co-treated with Dexamethasone] results in increased expression of HAND2 mRNA] (PMID 28189605)
- Ascorbic Acid inhibits the reaction [Cadmium Chloride results in increased expression of HMOX1 mRNA] (PMID 16517059)
- Ascorbic Acid inhibits the reaction [Cadmium results in increased expression of HMOX1 mRNA] (PMID 16517059)
- Ascorbic Acid inhibits the reaction [chromium hexavalent ion results in increased expression of HMOX1 mRNA] (PMID 16517059)
- Ascorbic Acid inhibits the reaction [Diquat results in decreased expression of HMOX1 protein] (PMID 33475796)
- Ascorbic Acid inhibits the reaction [Nelfinavir results in increased expression of HMOX1] (PMID 15577407)
- Ascorbic Acid promotes the reaction [sodium arsenite results in increased expression of HMOX1 mRNA] (PMID 16517059)
- Ascorbic Acid inhibits the reaction [sodium arsenite results in decreased expression of HNF4A mRNA] (PMID 38185084)
- Ascorbic Acid inhibits the reaction [sodium arsenite results in decreased expression of HNF4A protein] (PMID 38185084)
- Ascorbic Acid inhibits the reaction [sodium arsenite results in decreased methylation of HNF4A gene] (PMID 38185084)
- Ascorbic Acid inhibits the reaction [Valproic Acid results in decreased expression of HOXA2 mRNA] (PMID 19655241)
- Ascorbic Acid inhibits the reaction [alpha-Tocopherol affects the activity of HP protein polymorphism] (PMID 19769483)
- [Diethylnitrosamine co-treated with kojic acid co-treated with Ascorbic Acid] results in increased expression of HSPE1 mRNA (PMID 17917374)
- [Ascorbic Acid co-treated with Dexamethasone co-treated with beta-glycerophosphoric acid] results in increased expression of IBSP mRNA (PMID 26492236)
- N-(oxo-5,6-dihydrophenanthridin-2-yl)-N,N-dimethylacetamide hydrochloride inhibits the reaction [[Ascorbic Acid co-treated with Dexamethasone co-treated with beta-glycerophosphoric acid] results in increased expression of IBSP mRNA] (PMID 26492236)
- IFNG protein promotes the reaction [Ascorbic Acid promotes the reaction [Quartz results in increased secretion of TNF protein]] (PMID 19298665)
- [Ascorbic Acid co-treated with ferrous sulfate] results in increased expression of IL1B mRNA (PMID 23692848)
- [Ascorbic Acid co-treated with ferrous sulfate] results in increased expression of IL1B protein (PMID 23692848)
- Ascorbic Acid inhibits the reaction [Silicon Dioxide analog promotes the reaction [Lipopolysaccharides results in increased expression of IL1B protein]] (PMID 24685903)
- Ascorbic Acid inhibits the reaction [Streptozocin results in increased expression of IL1B protein] (PMID 28259689)
- Mn(III) 5,10,15,20-tetrakis(N-methylpyridinium-2-yl)porphyrin inhibits the reaction [[Ascorbic Acid co-treated with ferrous sulfate] results in increased expression of IL1B mRNA] (PMID 23692848)
- Mn(III) 5,10,15,20-tetrakis(N-methylpyridinium-2-yl)porphyrin inhibits the reaction [[Ascorbic Acid co-treated with ferrous sulfate] results in increased expression of IL1B protein] (PMID 23692848)
- Allethrins inhibits the reaction [[Ascorbic Acid co-treated with beta-glycerophosphoric acid co-treated with Dexamethasone co-treated with INS protein] results in increased expression of SP7 mRNA] (PMID 32473317)
- [Ascorbic Acid co-treated with beta-glycerophosphoric acid co-treated with Dexamethasone co-treated with INS protein] results in increased expression of PLIN1 mRNA (PMID 32473317)
- [Ascorbic Acid co-treated with beta-glycerophosphoric acid co-treated with Dexamethasone co-treated with INS protein] results in increased expression of PPARG mRNA (PMID 32473317)
- [Ascorbic Acid co-treated with beta-glycerophosphoric acid co-treated with Dexamethasone co-treated with INS protein] results in increased expression of RUNX2 mRNA (PMID 32473317)
- [Ascorbic Acid co-treated with beta-glycerophosphoric acid co-treated with Dexamethasone co-treated with INS protein] results in increased expression of SP7 mRNA (PMID 32473317)
- d,d-T80-prallethrin inhibits the reaction [[Ascorbic Acid co-treated with beta-glycerophosphoric acid co-treated with Dexamethasone co-treated with INS protein] results in increased expression of SP7 mRNA] (PMID 32473317)
- Pioglitazone inhibits the reaction [[Ascorbic Acid co-treated with beta-glycerophosphoric acid co-treated with Dexamethasone co-treated with INS protein] results in increased expression of SP7 mRNA] (PMID 32473317)
- Pioglitazone promotes the reaction [[Ascorbic Acid co-treated with beta-glycerophosphoric acid co-treated with Dexamethasone co-treated with INS protein] results in increased expression of PLIN1 mRNA] (PMID 32473317)
- quinoxyfen inhibits the reaction [[Ascorbic Acid co-treated with beta-glycerophosphoric acid co-treated with Dexamethasone co-treated with INS protein] results in increased expression of SP7 mRNA] (PMID 32473317)
- Rosiglitazone inhibits the reaction [[Ascorbic Acid co-treated with beta-glycerophosphoric acid co-treated with Dexamethasone co-treated with INS protein] results in increased expression of RUNX2 mRNA] (PMID 32473317)
- Rosiglitazone inhibits the reaction [[Ascorbic Acid co-treated with beta-glycerophosphoric acid co-treated with Dexamethasone co-treated with INS protein] results in increased expression of SP7 mRNA] (PMID 32473317)
- Rosiglitazone promotes the reaction [[Ascorbic Acid co-treated with beta-glycerophosphoric acid co-treated with Dexamethasone co-treated with INS protein] results in increased expression of PLIN1 mRNA] (PMID 32473317)
- Rosiglitazone promotes the reaction [[Ascorbic Acid co-treated with beta-glycerophosphoric acid co-treated with Dexamethasone co-treated with INS protein] results in increased expression of PPARG mRNA] (PMID 32473317)
- tetrabromobisphenol A inhibits the reaction [[Ascorbic Acid co-treated with beta-glycerophosphoric acid co-treated with Dexamethasone co-treated with INS protein] results in increased expression of SP7 mRNA] (PMID 32473317)
- tetrabromobisphenol A promotes the reaction [[Ascorbic Acid co-treated with beta-glycerophosphoric acid co-treated with Dexamethasone co-treated with INS protein] results in increased expression of PLIN1 mRNA] (PMID 32473317)
- Tretinoin inhibits the reaction [[Ascorbic Acid co-treated with beta-glycerophosphoric acid co-treated with Dexamethasone co-treated with INS protein] results in increased expression of PLIN1 mRNA] (PMID 32473317)
- Tretinoin inhibits the reaction [[Ascorbic Acid co-treated with beta-glycerophosphoric acid co-treated with Dexamethasone co-treated with INS protein] results in increased expression of PPARG mRNA] (PMID 32473317)
- Tretinoin inhibits the reaction [[Ascorbic Acid co-treated with beta-glycerophosphoric acid co-treated with Dexamethasone co-treated with INS protein] results in increased expression of SP7 mRNA] (PMID 32473317)
- triphenyltin hydroxide inhibits the reaction [[Ascorbic Acid co-treated with beta-glycerophosphoric acid co-treated with Dexamethasone co-treated with INS protein] results in increased expression of SP7 mRNA] (PMID 32473317)
- triphenyltin hydroxide promotes the reaction [[Ascorbic Acid co-treated with beta-glycerophosphoric acid co-treated with Dexamethasone co-treated with INS protein] results in increased expression of PLIN1 mRNA] (PMID 32473317)
- [Ascorbic Acid co-treated with beta-glycerophosphoric acid co-treated with Dexamethasone co-treated with INS1 protein co-treated with Firemaster 550] results in decreased expression of SP7 mRNA (PMID 25062436)
- [Ascorbic Acid co-treated with beta-glycerophosphoric acid co-treated with Dexamethasone co-treated with INS1 protein co-treated with triphenyl phosphate] results in decreased expression of SP7 mRNA (PMID 25062436)
- Ascorbic Acid inhibits the reaction [sodium arsenite results in decreased expression of IRS1 mRNA] (PMID 38185084)
- U 0126 inhibits the reaction [Ascorbic Acid results in increased phosphorylation of MAPK1 protein] (PMID 20530736)
- U 0126 inhibits the reaction [Ascorbic Acid results in increased phosphorylation of MAPK3 protein] (PMID 20530736)
- [Ascorbic Acid co-treated with ferrous sulfate] results in increased expression of MMP13 mRNA (PMID 23692848)
- Mn(III) 5,10,15,20-tetrakis(N-methylpyridinium-2-yl)porphyrin inhibits the reaction [[Ascorbic Acid co-treated with ferrous sulfate] results in increased expression of MMP13 mRNA] (PMID 23692848)
- Mn(III) 5,10,15,20-tetrakis(N-methylpyridinium-2-yl)porphyrin inhibits the reaction [[Ascorbic Acid co-treated with ferrous sulfate] results in increased expression of MMP13 protein] (PMID 23692848)
- [Ascorbic Acid co-treated with beta-glycerophosphoric acid co-treated with Dexamethasone] results in increased expression of MSX2 mRNA (PMID 28189605)
- cadmium sulfate inhibits the reaction [[Ascorbic Acid co-treated with beta-glycerophosphoric acid co-treated with Dexamethasone] results in increased expression of MSX2 mRNA] (PMID 28189605)
- Ascorbic Acid inhibits the reaction [phenylhydrazine results in decreased expression of MYC mRNA] (PMID 30140404)
- Ascorbic Acid inhibits the reaction [Diquat results in decreased expression of NFE2L2 protein] (PMID 33475796)
- [Ascorbic Acid co-treated with ferrous sulfate] results in increased activity of [NFKB1 protein binds to RELA protein] (PMID 23692848)
- Mn(III) 5,10,15,20-tetrakis(N-methylpyridinium-2-yl)porphyrin inhibits the reaction [[Ascorbic Acid co-treated with ferrous sulfate] results in increased activity of [NFKB1 protein binds to RELA protein]] (PMID 23692848)
- [Ascorbic Acid co-treated with ferrous sulfate] results in increased expression of NOS2 mRNA (PMID 23692848)
- [Ascorbic Acid co-treated with ferrous sulfate] results in increased expression of NOS2 protein (PMID 23692848)
- Mn(III) 5,10,15,20-tetrakis(N-methylpyridinium-2-yl)porphyrin inhibits the reaction [[Ascorbic Acid co-treated with ferrous sulfate] results in increased expression of NOS2 mRNA] (PMID 23692848)
- Mn(III) 5,10,15,20-tetrakis(N-methylpyridinium-2-yl)porphyrin inhibits the reaction [[Ascorbic Acid co-treated with ferrous sulfate] results in increased expression of NOS2 protein] (PMID 23692848)
- Ascorbic Acid inhibits the reaction [Diquat results in decreased expression of NQO1 protein] (PMID 33475796)
- Ascorbic Acid promotes the reaction [sodium arsenite results in increased expression of NQO1 mRNA] (PMID 16517059)
- [Ascorbic Acid co-treated with Dexamethasone co-treated with beta-glycerophosphoric acid] results in increased expression of PARP1 mRNA (PMID 26492236)
- N-(oxo-5,6-dihydrophenanthridin-2-yl)-N,N-dimethylacetamide hydrochloride inhibits the reaction [[Ascorbic Acid co-treated with Dexamethasone co-treated with beta-glycerophosphoric acid] results in increased expression of PARP1 mRNA] (PMID 26492236)
- [Diethylnitrosamine co-treated with kojic acid co-treated with Ascorbic Acid] results in increased expression of PCNA protein (PMID 17917374)
- Ascorbic Acid results in decreased expression of and results in decreased secretion of PCSK9 protein (PMID 32913121)
- Ascorbic Acid inhibits the reaction [Bucladesine results in increased activity of PMP22 promoter] (PMID 15034573)
- [Ascorbic Acid co-treated with beta-glycerophosphoric acid co-treated with Dexamethasone] results in decreased expression of POU5F1 mRNA (PMID 28189605)
- [Ascorbic Acid co-treated with beta-glycerophosphoric acid] results in increased expression of PPARG mRNA (PMID 14505802)
- SRC protein promotes the reaction [Tetrachlorodibenzodioxin inhibits the reaction [[Ascorbic Acid co-treated with beta-glycerophosphoric acid] results in increased expression of PPARG mRNA]] (PMID 14505802)
- Tetrachlorodibenzodioxin inhibits the reaction [[Ascorbic Acid co-treated with beta-glycerophosphoric acid] results in increased expression of PPARG mRNA] (PMID 14505802)
- Ascorbic Acid inhibits the reaction [JP8 aviation fuel results in increased expression of PTGS2 mRNA] (PMID 19095747)
- [Quartz co-treated with Ascorbic Acid] results in increased expression of PTGS2 mRNA (PMID 17222177)
- [Quartz co-treated with Ascorbic Acid] results in increased expression of PTGS2 protein (PMID 17222177)
- [Ascorbic Acid co-treated with beta-glycerophosphoric acid co-treated with Dexamethasone] results in increased expression of PTH1R mRNA (PMID 28189605)
- cadmium sulfate inhibits the reaction [[Ascorbic Acid co-treated with beta-glycerophosphoric acid co-treated with Dexamethasone] results in increased expression of PTH1R mRNA] (PMID 28189605)
- [Diethylnitrosamine co-treated with kojic acid co-treated with Ascorbic Acid] results in increased expression of RAD50 mRNA (PMID 17917374)
- 4-(4-fluorophenyl)-2-(4-hydroxyphenyl)-5-(4-pyridyl)imidazole inhibits the reaction [[[Dexamethasone co-treated with beta-glycerophosphoric acid co-treated with Ascorbic Acid] co-treated with fasudil] results in increased expression of RUNX2 mRNA] (PMID 31935364)
- 4-(4-fluorophenyl)-2-(4-hydroxyphenyl)-5-(4-pyridyl)imidazole inhibits the reaction [[[Dexamethasone co-treated with beta-glycerophosphoric acid co-treated with Ascorbic Acid] co-treated with fasudil] results in increased expression of RUNX2 protein] (PMID 31935364)
- [Ascorbic Acid co-treated with Dexamethasone co-treated with beta-glycerophosphoric acid] results in increased expression of RUNX2 mRNA (PMID 26492236)
- [beta-glycerophosphoric acid co-treated with Ascorbic Acid] results in increased expression of RUNX2 mRNA (PMID 38914176)
- [beta-glycerophosphoric acid co-treated with Ascorbic Acid] results in increased expression of RUNX2 protein (PMID 38914176)
- [Dexamethasone co-treated with Ascorbic Acid co-treated with beta-glycerophosphoric acid] affects the expression of RUNX2 mRNA (PMID 28921615)
- [Dexamethasone co-treated with Ascorbic Acid co-treated with beta-glycerophosphoric acid] affects the expression of RUNX2 protein (PMID 28921615)
- [[Dexamethasone co-treated with beta-glycerophosphoric acid co-treated with Ascorbic Acid] co-treated with fasudil] results in increased expression of RUNX2 mRNA (PMID 31935364)
- [[Dexamethasone co-treated with beta-glycerophosphoric acid co-treated with Ascorbic Acid] co-treated with fasudil] results in increased expression of RUNX2 protein (PMID 31935364)
- Diethylhexyl Phthalate affects the reaction [[Dexamethasone co-treated with Ascorbic Acid co-treated with beta-glycerophosphoric acid] affects the expression of RUNX2 mRNA] (PMID 28921615)
- Diethylhexyl Phthalate affects the reaction [[Dexamethasone co-treated with Ascorbic Acid co-treated with beta-glycerophosphoric acid] affects the expression of RUNX2 protein] (PMID 28921615)
- [Folic Acid co-treated with Ascorbic Acid co-treated with beta-glycerophosphoric acid] results in increased expression of RUNX2 protein (PMID 32324263)
- Lithium Chloride affects the reaction [Diethylhexyl Phthalate affects the reaction [[Dexamethasone co-treated with Ascorbic Acid co-treated with beta-glycerophosphoric acid] affects the expression of RUNX2 protein]] (PMID 28921615)
- Lithium Chloride affects the reaction [mono-(2-ethylhexyl)phthalate affects the reaction [[Dexamethasone co-treated with Ascorbic Acid co-treated with beta-glycerophosphoric acid] affects the expression of RUNX2 protein]] (PMID 28921615)
- mono-(2-ethylhexyl)phthalate affects the reaction [[Dexamethasone co-treated with Ascorbic Acid co-treated with beta-glycerophosphoric acid] affects the expression of RUNX2 mRNA] (PMID 28921615)
- mono-(2-ethylhexyl)phthalate affects the reaction [[Dexamethasone co-treated with Ascorbic Acid co-treated with beta-glycerophosphoric acid] affects the expression of RUNX2 protein] (PMID 28921615)
- N-(oxo-5,6-dihydrophenanthridin-2-yl)-N,N-dimethylacetamide hydrochloride inhibits the reaction [[Ascorbic Acid co-treated with Dexamethasone co-treated with beta-glycerophosphoric acid] results in increased expression of RUNX2 mRNA] (PMID 26492236)
- Particulate Matter inhibits the reaction [[beta-glycerophosphoric acid co-treated with Ascorbic Acid] results in increased expression of RUNX2 mRNA] (PMID 38914176)
- Particulate Matter inhibits the reaction [[beta-glycerophosphoric acid co-treated with Ascorbic Acid] results in increased expression of RUNX2 protein] (PMID 38914176)
- SMAD4 protein inhibits the reaction [Particulate Matter inhibits the reaction [[beta-glycerophosphoric acid co-treated with Ascorbic Acid] results in increased expression of RUNX2 protein]] (PMID 38914176)
- U 0126 inhibits the reaction [Ascorbic Acid results in increased expression of RUNX2 mRNA] (PMID 20530736)
- [Ascorbic Acid co-treated with beta-glycerophosphoric acid] results in increased expression of SCD1 mRNA (PMID 14505802)
- SRC protein promotes the reaction [Tetrachlorodibenzodioxin inhibits the reaction [[Ascorbic Acid co-treated with beta-glycerophosphoric acid] results in increased expression of SCD1 mRNA]] (PMID 14505802)
- Tetrachlorodibenzodioxin inhibits the reaction [[Ascorbic Acid co-treated with beta-glycerophosphoric acid] results in increased expression of SCD1 mRNA] (PMID 14505802)
- Ascorbic Acid inhibits the reaction [Arsenic Trioxide results in decreased expression of SDHA protein] (PMID 19422848)
- SLC23A1 protein affects the uptake of Ascorbic Acid (PMID 11984597)
- SLC23A2 mRNA results in increased abundance of Ascorbic Acid (PMID 22558179)
- Ascorbic Acid inhibits the reaction [sodium arsenite results in decreased expression of SLC2A2 mRNA] (PMID 38185084)
- [Ascorbic Acid co-treated with Dexamethasone co-treated with beta-glycerophosphoric acid] results in increased expression of SMAD1 mRNA (PMID 26492236)
- N-(oxo-5,6-dihydrophenanthridin-2-yl)-N,N-dimethylacetamide hydrochloride inhibits the reaction [[Ascorbic Acid co-treated with Dexamethasone co-treated with beta-glycerophosphoric acid] results in increased expression of SMAD1 mRNA] (PMID 26492236)
- [beta-glycerophosphoric acid co-treated with Ascorbic Acid] results in decreased phosphorylation of and affects the localization of SMAD2 protein (PMID 38914176)
- Particulate Matter promotes the reaction [[beta-glycerophosphoric acid co-treated with Ascorbic Acid] results in decreased phosphorylation of and affects the localization of SMAD2 protein] (PMID 38914176)
- [Ascorbic Acid co-treated with Dexamethasone co-treated with beta-glycerophosphoric acid] results in increased expression of SMAD4 mRNA (PMID 26492236)
- [beta-glycerophosphoric acid co-treated with Ascorbic Acid co-treated with Particulate Matter] results in decreased expression of SMAD4 protein (PMID 38914176)
- [beta-glycerophosphoric acid co-treated with Ascorbic Acid] results in increased expression of SMAD4 protein (PMID 38914176)
- N-(oxo-5,6-dihydrophenanthridin-2-yl)-N,N-dimethylacetamide hydrochloride inhibits the reaction [[Ascorbic Acid co-treated with Dexamethasone co-treated with beta-glycerophosphoric acid] results in increased expression of SMAD4 mRNA] (PMID 26492236)
- Particulate Matter inhibits the reaction [[beta-glycerophosphoric acid co-treated with Ascorbic Acid] results in increased expression of SMAD4 protein] (PMID 38914176)
- SMAD4 protein promotes the reaction [Particulate Matter inhibits the reaction [[beta-glycerophosphoric acid co-treated with Ascorbic Acid] results in increased expression of SP7 protein]] (PMID 38914176)
- [Ascorbic Acid co-treated with Dexamethasone co-treated with beta-glycerophosphoric acid] results in increased expression of SMAD5 mRNA (PMID 26492236)
- N-(oxo-5,6-dihydrophenanthridin-2-yl)-N,N-dimethylacetamide hydrochloride inhibits the reaction [[Ascorbic Acid co-treated with Dexamethasone co-treated with beta-glycerophosphoric acid] results in increased expression of SMAD5 mRNA] (PMID 26492236)
- [Ascorbic Acid co-treated with Dexamethasone co-treated with beta-glycerophosphoric acid] results in increased expression of SMAD9 mRNA (PMID 26492236)
- N-(oxo-5,6-dihydrophenanthridin-2-yl)-N,N-dimethylacetamide hydrochloride inhibits the reaction [[Ascorbic Acid co-treated with Dexamethasone co-treated with beta-glycerophosphoric acid] results in increased expression of SMAD9 mRNA] (PMID 26492236)
- [Particulate Matter co-treated with beta-glycerophosphoric acid co-treated with Ascorbic Acid] results in increased expression of SMURF1 mRNA (PMID 38914176)
- SOD1 protein affects the abundance of Ascorbic Acid (PMID 16377630)
- [Ascorbic Acid co-treated with beta-glycerophosphoric acid co-treated with Dexamethasone] results in decreased expression of SOX2 mRNA (PMID 28189605)
- [Ascorbic Acid co-treated with Dexamethasone co-treated with beta-glycerophosphoric acid] results in increased expression of SP7 mRNA (PMID 26492236)
- [Ascorbic Acid co-treated with Dexamethasone co-treated with beta-glycerophosphoric acid] results in increased expression of SP7 protein (PMID 26492236)
- [beta-glycerophosphoric acid co-treated with Ascorbic Acid] results in increased expression of SP7 mRNA (PMID 38914176)
- [beta-glycerophosphoric acid co-treated with Ascorbic Acid] results in increased expression of SP7 protein (PMID 38914176)
- carbobenzoxy-leucyl-leucyl-norvalinal inhibits the reaction [Ascorbic Acid results in increased expression of SP7 mRNA] (PMID 21467157)
- Deferoxamine inhibits the reaction [Ascorbic Acid results in increased expression of SP7 mRNA] (PMID 21467157)
- ethyl protocatechuate inhibits the reaction [Ascorbic Acid results in increased expression of SP7 mRNA] (PMID 21467157)
- ethyl protocatechuate inhibits the reaction [Ascorbic Acid results in increased expression of SP7 protein] (PMID 21467157)
- [Folic Acid co-treated with Ascorbic Acid co-treated with beta-glycerophosphoric acid] results in increased expression of SP7 mRNA (PMID 32324263)
- [Folic Acid co-treated with Ascorbic Acid co-treated with beta-glycerophosphoric acid] results in increased expression of SP7 protein (PMID 32324263)
- N-(oxo-5,6-dihydrophenanthridin-2-yl)-N,N-dimethylacetamide hydrochloride inhibits the reaction [[Ascorbic Acid co-treated with Dexamethasone co-treated with beta-glycerophosphoric acid] results in increased expression of SP7 mRNA] (PMID 26492236)
- N-(oxo-5,6-dihydrophenanthridin-2-yl)-N,N-dimethylacetamide hydrochloride inhibits the reaction [[Ascorbic Acid co-treated with Dexamethasone co-treated with beta-glycerophosphoric acid] results in increased expression of SP7 protein] (PMID 26492236)
- Particulate Matter inhibits the reaction [[beta-glycerophosphoric acid co-treated with Ascorbic Acid] results in increased expression of SP7 mRNA] (PMID 38914176)
- Particulate Matter inhibits the reaction [[beta-glycerophosphoric acid co-treated with Ascorbic Acid] results in increased expression of SP7 protein] (PMID 38914176)
- [Ascorbic Acid co-treated with Dexamethasone co-treated with beta-glycerophosphoric acid] results in increased expression of SPP1 mRNA (PMID 26492236)
- N-(oxo-5,6-dihydrophenanthridin-2-yl)-N,N-dimethylacetamide hydrochloride inhibits the reaction [[Ascorbic Acid co-treated with Dexamethasone co-treated with beta-glycerophosphoric acid] results in increased expression of SPP1 mRNA] (PMID 26492236)
- Ascorbic Acid inhibits the reaction [Corticosterone results in decreased expression of SYN1 protein] (PMID 33872575)
- Ascorbic Acid inhibits the reaction [sodium arsenite results in decreased expression of TET2 protein] (PMID 38185084)
- [Ascorbic Acid co-treated with ferrous sulfate] results in increased expression of TLR2 mRNA (PMID 23692848)
- [Ascorbic Acid co-treated with ferrous sulfate] results in increased expression of TLR2 protein (PMID 23692848)
- Mn(III) 5,10,15,20-tetrakis(N-methylpyridinium-2-yl)porphyrin inhibits the reaction [[Ascorbic Acid co-treated with ferrous sulfate] results in increased expression of TLR2 mRNA] (PMID 23692848)
- Mn(III) 5,10,15,20-tetrakis(N-methylpyridinium-2-yl)porphyrin inhibits the reaction [[Ascorbic Acid co-treated with ferrous sulfate] results in increased expression of TLR2 protein] (PMID 23692848)
- [Ascorbic Acid co-treated with ferrous sulfate] results in increased expression of TLR4 mRNA (PMID 23692848)
- [Ascorbic Acid co-treated with ferrous sulfate] results in increased expression of TLR4 protein (PMID 23692848)
- Mn(III) 5,10,15,20-tetrakis(N-methylpyridinium-2-yl)porphyrin inhibits the reaction [[Ascorbic Acid co-treated with ferrous sulfate] results in increased expression of TLR4 mRNA] (PMID 23692848)
- Mn(III) 5,10,15,20-tetrakis(N-methylpyridinium-2-yl)porphyrin inhibits the reaction [[Ascorbic Acid co-treated with ferrous sulfate] results in increased expression of TLR4 protein] (PMID 23692848)
- [Ascorbic Acid co-treated with ferrous sulfate] results in increased expression of TNF mRNA (PMID 23692848)
- [Ascorbic Acid co-treated with ferrous sulfate] results in increased expression of TNF protein (PMID 23692848)
- Ascorbic Acid inhibits the reaction [Streptozocin results in increased expression of TNF protein] (PMID 28259689)
- Ascorbic Acid promotes the reaction [Quartz results in increased expression of TNF mRNA] (PMID 19298665)
- Ascorbic Acid promotes the reaction [Quartz results in increased secretion of TNF protein] (PMID 19298665)
- Butylated Hydroxytoluene inhibits the reaction [Dextran Sulfate promotes the reaction [Ascorbic Acid promotes the reaction [Quartz results in increased secretion of TNF protein]]] (PMID 19298665)
- Dextran Sulfate promotes the reaction [Ascorbic Acid promotes the reaction [Quartz results in increased secretion of TNF protein]] (PMID 19298665)
- Mannitol inhibits the reaction [Ascorbic Acid promotes the reaction [Quartz results in increased secretion of TNF protein]] (PMID 19298665)
- Mn(III) 5,10,15,20-tetrakis(N-methylpyridinium-2-yl)porphyrin inhibits the reaction [[Ascorbic Acid co-treated with ferrous sulfate] results in increased expression of TNF mRNA] (PMID 23692848)
- Mn(III) 5,10,15,20-tetrakis(N-methylpyridinium-2-yl)porphyrin inhibits the reaction [[Ascorbic Acid co-treated with ferrous sulfate] results in increased expression of TNF protein] (PMID 23692848)
